Possible Homo sapiens genes, matched automatically to the figure's text: AGRP, POMC, PGC

Caption: The mechanism of protease supplementation in feed to enhance the growth performance of Chinese perch. The superscript lowercase letter “a” indicates a protease addition level of 0.4 g/kg; the superscript lowercase letter “b” indicates a protease addition level of 0.8 g/kg. Red arrows indicate an increase in the parameters or expression levels of related genes in the pathway. Blue arrows represent a decrease in the expression levels of related genes in the pathway
Paper: Effects of Dietary Protease Levels on Growth Performance, Feeding Regulation, Glucose and Lipid Metabolism, and Endogenous Protease Secretion in Chinese Perch (Siniperca chuatsi). Shizhen Liu, et al. Animals (Basel). 2025 Oct;15(19). PMC12523428, F8
Pathway figure: Mechanism of protease supplementation in feed to enhance the growth performance of Chinese perch
